Organism: Mus musculus
Source: PhosphoSitePlus regulatory sites

Modified sites with a known effect (1):
- S395 phosphorylation: PSFTRHPsLIKLVKS | function: molecular association, regulation | process: cell cycle regulation; apoptosis, inhibited; transcription, induced | protein binding: 14-3-3 zeta (induced) | PMID 29363506

Protein: E2f8 (E2F transcription factor 8)
Protein type: DNA-binding; Transcription factor
UniProt: Q58FA4
